Possible Homo sapiens genes, matched automatically to the figure's text: CXCL12, CTNNB1, SOX2, NANOG, PGP

Caption: MiR-142-3p targets the CXCL12/WNT/β-catenin signaling pathway to regulate the stemness, EMT and drug resistance of breast cancer cells
Paper: MiR-142-3p targets the CXCL12/WNT/β-catenin pathway to regulate the stemness of breast cancer cells. Jing Wang, et al. Sci Rep. 2026;16(NA). PMC12855206, F9
Pathway figure: MiR-142-3p targets the CXCL12/WNT/Beta-catenin pathway to regulate the stemness of breast cancer cells
